erythro-5-hydroxy-L-lysinium(1+) (Homo sapiens): relations recorded in Recon X
These relations were computed from reaction records, so a cited paper may support only one of the underlying steps.

erythro-5-hydroxy-L-lysinium(1+) is produced from 2-oxoglutarate(2-); procollagen L-lysine.